Relations of Homo sapiens ammonioacetone in HumanCyc, through Pathway Commons
Pathway Commons derived these pairs by rule from the database's reactions. Any PMIDs belong to those reactions, and may not test the pair.

ammonioacetone is produced from L-2-amino-3-oxobutanoic acid zwitterion.
ammonioacetone is used to produce ammonium [PMID 10328770, 12878330]; hydrogen peroxide [PMID 10328770, 12878330]; methylglyoxal [PMID 10328770, 12878330].